PDCD11: innate immunity interactions
Curated in InnateDB. Organism: Homo sapiens.

EED interacts with PDCD11 (physical association). anti bait coimmunoprecipitation, epithelial cell, prostate gland, PMID 24457600; affinity chromatography technology, PMID 24457600
RNF2 interacts with PDCD11 (physical association). anti bait coimmunoprecipitation, epithelial cell, prostate gland, PMID 24457600; affinity chromatography technology, PMID 24457600
SUZ12 interacts with PDCD11 (physical association). anti bait coimmunoprecipitation, epithelial cell, prostate gland, PMID 24457600; affinity chromatography technology, PMID 24457600